Curated chemical-gene interactions, Comparative Toxicogenomics Database
Organism: Homo sapiens

Effects on cell and tissue processes:
- ALB protein inhibits the reaction [the compound results in increased apoptotic process], in Neurons, Cell Line, Tumor (PMID 16153637)
- the compound results in increased apoptotic process, in Neurons, Cell Line, Tumor (PMID 16153637)
- ALB protein inhibits the reaction [the compound results in decreased regulation of mitochondrial membrane potential], in Neurons, Cell Line, Tumor (PMID 16153637)
- the compound results in decreased regulation of mitochondrial membrane potential, in Neurons, Cell Line, Tumor (PMID 16153637)

Compound: dotarizine (MeSH C083946)
